Candidate Homo sapiens genes, from OCR of the figure and alias matching: CEACAM6, VTN, SRC, SMAD3

Caption: CEACAM6 Signaling Pathway. Over-expression of CEACAM6 results in alteration and reorganization of the ECM and activation of the TME playing a key role in tumor invasion. CEACAM6 signaling increases SRC activity leading to increased IGF-I secretion with autocrine and paracrine stimulation of the IGF-1R activating the PI3K/AKT pathway. Increased IGF-I expression results in MMP-2 elaboration, subsequently altering the ECM promoting a malignant TME. Aggregation of CEACAM6 at the cell surface enhances anoikis resistance through activation of SRC in a caveolin-1-dependent manner allowing for phosphorylation of its substrate focal adhesion kinase (FAK). TGF-β elaborated in the TME binds to the type II receptor (TβRII), promoting hetero-tetramerization with the type I receptor (TβRI) increasing the phosphorylation of SMAD3 by activated TβRI. Phosphorylated SMAD3 forms a complex with Co-Smad (SD4), which translocates into the nucleus to bind gene promoters and activate expression of target genes, specifically CEACAM6. Also, TGF-β signals through the TGF-β receptors to activate alternate pathways such as AKT/PI3K.
Paper: Emerging Role and Targeting of Carcinoembryonic Antigen-related Cell Adhesion Molecule 6 (CEACAM6) in Human Malignancies. Benny Johnson, et al. Clin Cancer Drugs. 2015 Feb;2(2):100-111. PMC4997943, Fig. (2)
Pathway figure: CEACAM6 Signaling Pathway
